Organism: Bacillus cereus ATCC 14579
Source: RegPrecise 3
Regulator type: Transcription factor
Regulation mode: repressor (activator)
Size: 4 genes in 2 operons
Method: comparative genomics reconstruction; positions are relative to the first gene's start codon

Regulated operons:
Operon mntH
  Site: TAATTTGCATTAAGGAAACTTT at -129 (score 6.3)
  mntH (BC1803): Manganese transport protein MntH
Operon feoA-feoB1-feoB2
  Site: AAAGTTTACCTTAGGAAACTTT at -61 (score 5.8)
  feoA (BC0709): Ferrous iron transport protein A
  feoB1 (BC0708): Ferrous iron transport protein B
  feoB2 (BC0707): Ferrous iron transport protein B

Regulon: MntR regulon
Biological process: Manganese homeostasis
Effector: Manganese ion, (Mn2+)
Regulator family: DtxR
Regulator locus tag: BC4204
Regulog: MntR - Bacillales
